Regulon: TPP regulon
Species: Clostridium leptum DSM 753
Database: RegPrecise 3
Biological process: Thiamine biosynthesis
Effector: Thiamine pyrophosphate
Regulator family: RF00059
Regulog: TPP - Clostridiaceae
Regulator type: RNA regulatory element
Size: 5 genes in 2 operons
Method: comparative genomics reconstruction; positions are relative to the first gene's start codon

Regulated operons:
Operon ykoF
  Element: TAGAATTCTAGGGGG... at -291 (score 63.3)
  ykoF (CLOLEP_00018): Additional substrate-binding component of thiamin-regulated ECF transporter for HydroxyMethylPyrimidine
Operon COG0011-thiX-thiY-thiZ
  Element: ATAGAATACCGGGGT... at -199 (score 60)
  COG0011 (CLOLEP_00999): Cytoplasmic thiamin-binding component of thiamin ABC transporter, COG0011 family
  thiX (CLOLEP_01000): Thiamin ABC transporter, transmembrane component
  thiY (CLOLEP_01001): Thiamin ABC transporter, substrate-binding component
  thiZ (CLOLEP_01002): Thiamin ABC transporter, ATPase component
